Alprostadil (cpd02889) in ModelSEED biochemistry

formula C20H33O5, charge -1, mass 353.0; SMILES CCCCC[C@H](O)/C=C/[C@H]1[C@H](O)CC(=O)[C@@H]1CCCCCCC(=O)[O-]; InChIKey GMVPRGQOIOIIMI-DWKJAMRDSA-M

Synonyms: (13E)-(15S)-11-alpha,15-dihydroxy-9-oxoprost-13-enoate; (13E)-(15S)-11alpha,15-Dihydroxy-9-oxoprost-13-enoate; (13E,15S)-11alpha,15-dihydroxy-9-oxoprost-13-en-1-oate; PGE1; Prostaglandin E1; prostaglandin E1; prostglandin E1

KEGG C04741; MetaCyc ALPROSTADIL; ChEBI 57397; BiGG prostge1

Formed in:
- prostaglandin H1 => Alprostadil (rxn52957)
- Alprostadil [outside] <=> Alprostadil [inside] (rxn53055)
- H2O [inside] + ATP [inside] + Alprostadil [inside] => ADP [inside] + Phosphate [inside] + H+ [inside] + Alprostadil [outside] (rxn56080)
Consumed in:
- NADP + Alprostadil <=> NADPH + H+ + (13E)-11alpha-Hydroxy-9,15-dioxoprost-13-enoate (rxn03131, EC 1.1.1.197)
- NAD + Alprostadil <=> NADH + H+ + (13E)-11alpha-Hydroxy-9,15-dioxoprost-13-enoate (rxn49067)
- Alprostadil => H2O + prostaglandin A1 (rxn52981)
- O2 + Alprostadil + reduced [NADPH--hemoprotein reductase] <=> H2O + H+ + 20-hydroxy prostaglandin E1 + oxidized [NADPH--hemoprotein reductase] (rxn53327)
- NADPH + H+ + Alprostadil <=> NADP + prostaglandin F1 (rxn56561)